MNXR172427: 3alpha-hydroxysteroid 3-dehydrogenase (Si-specific)

Reaction: NADH (MNXM10) + 5alpha-androstan-3,17-dione (MNXM730559) = 5alpha-Androstane-3beta-ol-17-one (MNXM166583) + NAD(+) (MNXM8)
Not balanced or not checked.
EC numbers: 1.1.1; 1.1.1.50 (3alpha-hydroxysteroid 3-dehydrogenase (Si-specific))

The same reaction in each source database:
- SABIO-RK 14581: NAD+ + 5alpha-Androstane-3beta-ol-17-one = NADH + H+ + 5alpha-Androstane-3,17-dione
